Organism: Homo sapiens
Source: CORUM
Cell line: HEK293 cells
Purification: coimmunoprecipitation
Reference: PMID 12060745

Subunits (2):
- KCNC3 (potassium voltage-gated channel subfamily C member 3): Voltage-gated potassium channel KCNC3
- KCNG3 (potassium voltage-gated channel modifier subfamily G member 3): Voltage-gated potassium channel regulatory subunit KCNG3

Complex: KCNC1-KCNG3 complex
Functions: voltage-gated potassium channel activity; voltage-gated potassium channel complex; potassium ion transmembrane transport
